A drug group

[Class]
Neuropsychiatric agent
DG01595  Cholinesterase inhibitor

Name of this drug group: Acetylcholinesterase inhibitor
KEGG drug group DG01593

[Members]
D02565  Dimetacrine (INN)
Tacrine
D08555  Tacrine (INN)
D02068  Tacrine hydrochloride (USP)
Donepezil
D07869  Donepezil (JAN/INN)  <JP>
D00670  Donepezil hydrochloride (JP19/USP)  <JP/US>
Rivastigmine
D03822  Rivastigmine (JAN/USP/INN)  <JP/US>
D02558  Rivastigmine tartrate  <US>
Galantamine
D04292  Galantamine (USAN/INN)
D02173  Galantamine hydrobromide (JAN/USP)  <JP/US>
D09750  Ipidacrine hydrochloride hydrate (JAN)
Benzgalantamine
D12930  Benzgalantamine (USAN/INN)
D12931  Benzgalantamine gluconate (USAN)  <US>
Neostigmine
D08261  Neostigmine (BAN)
D00995  Neostigmine bromide (JAN/USP/INN)  <JP>
D00998  Neostigmine methylsulfate (JP19/USP)  <JP/US>
Pyridostigmine
C07410  Pyridostigmine
D00487  Pyridostigmine bromide (JP19/USP/INN)  <JP/US>
Distigmine
C16823  Distigmine
D01228  Distigmine bromide (JP19/INN)  <JP>
Ambenonium
C07773  Ambenonium
D01001  Ambenonium chloride (JP19/INN)  <JP>
Itopride
D08094  Itopride (INN)
D02729  Itopride hydrochloride (JAN)  <JP>
D08838  Acotiamide hydrochloride (USAN); Acotiamide hydrochloride hydrate (JAN)  <JP>
Ecothiopate
C06975  Echothiophate
D02193  Echothiophate iodide (USP); Ecothiopate iodide (JP19/INN)  <US>
D00667  Demecarium bromide (USP/INN)
Physostigmine
D00196  Physostigmine (USP)
D02418  Physostigmine salicylate (JAN/USP)
D03826  Physostigmine sulfate (USP)
D00043  Isoflurophate
D00994  Edrophonium chloride (JP19/USP/INN)  <JP>
Latrepirdine
D09917  Latrepirdine (USAN/INN)
D09918  Latrepirdine dihydrochloride (USAN)
Buntanetap
D12318  Buntanetap (USAN)
D12319  Buntanetap tartrate (USAN)
D03239  Ladostigil tartrate (USAN)
D03378  Caracemide (USAN)
D03751  Icopezil maleate (USAN)
D03791  Dichlorvos (USAN/INN)
D06288  Velnacrine maleate (USAN)
